MNXR123431: reaction in the MetaNetX namespace

Reaction: 9-hydroxy-3,5,7,11,13,15-hexaoxohexadecanoyl-[PKS-acp] (MNXM10571) + NADP(+) (MNXM5) = H(+) (MNXM1) + a 3,5,7,9,11,13,15-hepta-oxo-hexadecanoyl-[PKS-acp] (MNXM65334) + NADPH (MNXM738702)
Mass and charge balanced.
EC numbers: 1.3.1

The same reaction in each source database:
- MetaCyc RXN1A0-6303: 9-hydroxy-3,5,7,11,13,15-hexaoxohexadecanoyl-[PKS-acp] + NADP+ <= a 3,5,7,9,11,13,15-hepta-oxo-hexadecanoyl-[PKS-acp] + NADPH + H+
- ModelSEED rxn40813: NADP + Actinorhodin-Intermediate-2 = NADPH + H+ + Hepta-oxo-hexadecanoyl-ACPs
